One subsystem of Larocque2014 - Metabolic reconstruction of Clostridium difficile pathogenic strain 630 (iMLTC806cdf) (BioModels MODEL1409240004), a genome-scale metabolic model of Clostridioides difficile 630: 14 reactions.

- ATP + N-acetyl-beta-D-glucosamine → ADP + N-acetyl-D-glucosamine-6-phosphate in the cytosol. ATP:N-acetyl-D-glucosamine 6-phosphotransferase (EC 2.7.1.59), no gene assigned.
- H2O + N-acetyl-D-glucosamine-6-phosphate → acetate + D-glucosamine-6-phosphate in the cytosol. N-acetylglucosamine-6-phosphate deacetylase (EC 3.5.1.25), no gene assigned.
- H2O + D-glucosamine-6-phosphate → ammonia + D-fructose-6-phosphate in the cytosol. glucosamine-6-phosphate deaminase (EC 3.5.99.6), no gene assigned.
- D-glucosamine-6-phosphate → D-glucosamine 1-phosphate in the cytosol. phosphoglucosamine mutase (EC 5.4.2.10), no gene assigned.
- acetyl-CoA + D-glucosamine 1-phosphate → coenzyme A + N-acetyl-alpha-D-glucosamine 1-phosphate in the cytosol. glucosamine-1-phosphate N-acetyltransferase (EC 2.3.1.157), no gene assigned.
- UTP + N-acetyl-alpha-D-glucosamine 1-phosphate → diphosphate + UDP-alpha-N-acetyl-D-glucosamine in the cytosol. UDP-N-acetylglucosamine diphosphorylase (EC 2.7.7.23), no gene assigned.
- H2O + UDP-alpha-N-acetyl-D-glucosamine → UDP + N-acetyl-D-mannosamine in the cytosol. UDP-N-acetyl-D-glucosamine 2-epimerase (UDP-forming) (EC 5.1.3.14), no gene assigned.
- ATP + N-acetyl-D-mannosamine → ADP + N-acetyl-D-mannosamine-6-phosphate in the cytosol. ATP:N-acetyl-D-mannosamine 6-phosphotransferase (EC 2.7.1.60), no gene assigned.
- N-acetyl-D-mannosamine-6-phosphate ⇌ N-acetyl-D-glucosamine-6-phosphate in the cytosol. N-acetyl-D-glucosamine 6-phosphate 2-epimerase (EC 5.1.3.9), no gene assigned.
- phosphoenolpyruvate + UDP-alpha-N-acetyl-D-glucosamine → phosphate + UDP-N-acetylglucosamine-enolpyruvate in the cytosol. UDP-N-acetylglucosamine 1-carboxyvinyltransferase (EC 2.5.1.7), no gene assigned.
- NAD+ + UDP-N-acetylmuramate ⇌ NADH + H+ + UDP-N-acetylglucosamine-enolpyruvate in the cytosol. UDP-N-acetylmuramate:NAD+ oxidoreductase (EC 1.1.1.158), no gene assigned.
- H+ + NADPH + UDP-N-acetylglucosamine-enolpyruvate → NADP+ + UDP-N-acetylmuramate in the cytosol. UDP-N-acetylmuramate dehydrogenase (EC 1.1.1.158), no gene assigned.
- UDP-alpha-N-acetyl-D-glucosamine → UDP-N-acetyl-D-mannosamine in the cytosol. UDP-N-acetyl-D-glucosamine 2-epimerase (EC 5.1.3.14), no gene assigned.
- N-acetylneuraminate → pyruvate + N-acetyl-D-mannosamine in the cytosol. N-acetylneuraminate pyruvate-lyase (EC 4.1.3.3), no gene assigned.

Subsystem: Amino sugar and nucleotide sugar metabolism